Reaction: maltopentaose + H2O = alpha-maltotriose + beta-maltose
Mass and charge balanced.
Compounds:
- maltopentaose (MNXM1092277; chebi:62006), C30H52O26, charge 0, SMILES O=C[C@H](O)[C@@H](O)[C@H](O[C@H]1O[C@H](CO)[C@@H](O[C@H]2O[C@H](CO)[C@@H](O[C@H]3O[C@H](CO)[C@@H](O[C@H]4O[C@H](CO)[C@@H](O)[C@H](O)[C@H]4O)[C@H](O)[C@H]3O)[C@H](O)[C@H]2O)[C@H](O)[C@H]1O)[C@H](O)CO
- H2O (WATER; mnx:WATER), H2O, charge 0, SMILES [H]O[H]
- alpha-maltotriose (MNXM1104527; chebi:27931), C18H32O16, charge 0, SMILES OC[C@H]1O[C@H](O[C@H]2[C@H](O)[C@@H](O)[C@@H](O[C@H]3[C@H](O)[C@@H](O)[C@@H](O)O[C@@H]3CO)O[C@@H]2CO)[C@H](O)[C@@H](O)[C@@H]1O
- beta-maltose (MNXM1106001; chebi:18147), C12H22O11, charge 0, SMILES OC[C@H]1O[C@H](O[C@H]2[C@H](O)[C@@H](O)[C@H](O)O[C@@H]2CO)[C@H](O)[C@@H](O)[C@@H]1O

The same reaction in each source database:
- SABIO-RK: H2O + Maltopentaose = beta-Maltose + Maltotriose

Names: beta-amylase
EC numbers: 3.2.1.2 (beta-amylase)
Source identifiers: SABIO-RK 13796
MetaNetX MNXR132338
